fatty acid activation

Organism: Mus musculus
Source: MouseCyc (gene list; steps from MetaCyc)

Identifier: PWY-5143
Synonyms: long-chain acyl-CoA synthetase pathway
Pathway class: Metabolite Activation; Fatty Acid and Lipid Biosynthesis
Expected taxonomic range: Archaea; Bacteria; Eukaryota

Reaction steps:
1. a long-chain fatty acid + coenzyme A + ATP => a long-chain fatty acyl-CoA + diphosphate + AMP (EC 6.2.1.3; RXN-7904)

Genes (12): Acsm5, Acsm4, Acsm3, Acsm2, Acsm1, Acsl3, Acsbg1, Acsl6, Acsl5, Acsl4, Slc27a2, Acsbg2
